Nobiletin Induces Ferroptosis in Human Skin Melanoma Cells Through the GSK3Beta-Mediated Keap1/Nrf2/HO-1 Signalling Pathway
Nobiletin Induces Ferroptosis in Human Skin Melanoma Cells Through the GSK3β-Mediated Keap1/Nrf2/HO-1 Signalling Pathway. Senling Feng, et al. Front Genet. 2022;13:865073. PMC8957809, F8

A proposed model illustrating that nobiletin induces ferroptosis in melanoma cells. Nobiletin increases the expression of GSK3β, which activates Keap1 and inhibits the Nrf2/HO-1 axis. Nobiletin leads to the accumulation of iron and ROS. In another side, inhibiton of Keap1/Nrf2/HO-1 axis suppresses GSH, and then inactivates GPX4. Both ROS accumulation and GPX4 inactivation give rise to lipid peroxidation, thereby inducing ferroptosis. In summary, nobiletin induces ferroptosis by regulation of the GSK3β-mediated Keap1/Nrf2/HO-1 signaling pathway in human melanoma cells.

Possible Homo sapiens genes, matched automatically to the figure's text: GSK3B, KEAP1, GPX4
Possible Mus musculus genes, matched automatically to the figure's text: Gsk3b, Keap1, Gpx4
